Organism: Dehalococcoides mccartyi (strain ATCC BAA-2266 / KCTC 15142 / 195) (Dehalococcoides ethenogenes (strain 195))

Sub-pathway: L-histidine from 5-phospho-alpha-D-ribose 1-diphosphate
Step 1 of 9: ATP phosphoribosyltransferase regulatory subunit, gene hisZ (DET0846), UniProt Q3Z876
  Location: Cytoplasm
  Function: Required for the first step of histidine biosynthesis. May allow the feedback regulation of ATP phosphoribosyltransferase activity by histidine.
  Evidence for the pathway: by sequence model
Step 4 of 9: 1-(5-phosphoribosyl)-5-[(5-phosphoribosylamino)methylideneamino] imidazole-4-carboxamide isomerase, gene hisA (DET1331), UniProt Q3Z6V7, EC 5.3.1.16
  1-(5-phospho-beta-D-ribosyl)-5-[(5-phospho-beta-D-ribosylamino)methylideneamino]imidazole-4-carboxamide = 5-[(5-phospho-1-deoxy-D-ribulos-1-ylimino)methylamino]-1-(5-phospho-beta-D-ribosyl)imidazole-4-carboxamide [RHEA:15469]
  Location: Cytoplasm
  Evidence for the pathway: by sequence model
Step 5 of 9: Imidazole glycerol phosphate synthase subunit HisF, gene hisF (DET1129), UniProt Q3Z7F5, EC 4.3.2.10
  5-[(5-phospho-1-deoxy-D-ribulos-1-ylimino)methylamino]-1-(5-phospho-beta-D-ribosyl)imidazole-4-carboxamide + L-glutamine = D-erythro-1-(imidazol-4-yl)glycerol 3-phosphate + 5-amino-1-(5-phospho-beta-D-ribosyl)imidazole-4-carboxamide + L-glutamate + H(+) [RHEA:24793]
  Location: Cytoplasm
  Function: IGPS catalyzes the conversion of PRFAR and glutamine to IGP, AICAR and glutamate. The HisF subunit catalyzes the cyclization activity that produces IGP and AICAR from PRFAR using the ammonia provided by the HisH subunit.
  Evidence for the pathway: by sequence model
Step 5 of 9: Imidazole glycerol phosphate synthase subunit HisH, gene hisH (DET1132), UniProt Q3Z7F2, EC 4.3.2.10, 3.5.1.2
  5-[(5-phospho-1-deoxy-D-ribulos-1-ylimino)methylamino]-1-(5-phospho-beta-D-ribosyl)imidazole-4-carboxamide + L-glutamine = D-erythro-1-(imidazol-4-yl)glycerol 3-phosphate + 5-amino-1-(5-phospho-beta-D-ribosyl)imidazole-4-carboxamide + L-glutamate + H(+) [RHEA:24793]
  L-glutamine + H2O = L-glutamate + NH4(+) [RHEA:15889]
  Location: Cytoplasm
  Evidence for the pathway: by sequence model
Step 6 of 9: Imidazoleglycerol-phosphate dehydratase, gene hisB (DET0842), UniProt Q3Z880, EC 4.2.1.19
  D-erythro-1-(imidazol-4-yl)glycerol 3-phosphate = 3-(imidazol-4-yl)-2-oxopropyl phosphate + H2O [RHEA:11040]
  Location: Cytoplasm
  Evidence for the pathway: by sequence model
Step 7 of 9: Histidinol-phosphate aminotransferase, gene hisC (DET0843), UniProt Q3Z879, EC 2.6.1.9
  L-histidinol phosphate + 2-oxoglutarate = 3-(imidazol-4-yl)-2-oxopropyl phosphate + L-glutamate [RHEA:23744]
  Cofactors: pyridoxal 5'-phosphate
  Evidence for the pathway: by sequence model
Step 9 of 9: Histidinol dehydrogenase, gene hisD (DET0844), UniProt Q3Z878, EC 1.1.1.23
  L-histidinol + 2 NAD(+) + H2O = L-histidine + 2 NADH + 3 H(+) [RHEA:20641]
  Cofactors: Zn(2+)
  Function: Catalyzes the sequential NAD-dependent oxidations of L-histidinol to L-histidinaldehyde and then to L-histidine.
  Evidence for the pathway: by sequence model

Pathway: L-histidine biosynthesis (amino-acid biosynthesis) in Dehalococcoides mccartyi (strain ATCC BAA-2266 / KCTC 15142 / 195) (Dehalococcoides ethenogenes (strain 195)).
